RGS19 (regulator of G protein signaling 19)
Homo sapiens, PhosphoSitePlus regulatory sites

Protein type: GAP; GAP, RGS
UniProt: P49795

Modified sites with a known effect (1):
- S151 phosphorylation: EDYVSILsPKEVSLD | domain RGS | function: activity, induced | PMID 10993892; 15488168
